# Tectoquinone
KEGG compound C10405
Also called: 2-Methylanthraquinone

Properties
* Formula: C15H10O2
* Exact mass: 222.0681
* Mol weight: 222.24

Classification
* Lipids > PK  Polyketides > PK13 Aromatic polyketides > PK1304 Anthracenes and phenanthrenes
* Phytochemical compounds > Polyketides > Anthraquinones > Anthraquinone type

Cross-references
* CAS: 84-54-8
* PubChem: 12591
* ChEBI: 9427
* KNApSAcK: C00002864
* J-GLOBAL: J4.896H
